Pathway: protein lipoylation via endogenous pathway
Organism: Rickettsia bellii (strain RML369-C)

Class: Protein modification

Sub-pathway: protein N(6)-(lipoyl)lysine from octanoyl-[acyl-carrier-protein]
Step 1 of 2: Octanoyltransferase, gene lipB (RBE_0052), UniProt Q1RKI1, EC 2.3.1.181
  octanoyl-[ACP] + L-lysyl-[protein] = N(6)-octanoyl-L-lysyl-[protein] + holo-[ACP] + H(+) [RHEA:17665]
  Location: Cytoplasm
  Evidence for the pathway: by sequence model
Step 2 of 2: Lipoyl synthase, gene lipA (RBE_1309), UniProt Q1RGX4, EC 2.8.1.8
  [[Fe-S] cluster scaffold protein carrying a second [4Fe-4S](2+) cluster] + N(6)-octanoyl-L-lysyl-[protein] + 2 oxidized [2Fe-2S]-[ferredoxin] + 2 S-adenosyl-L-methionine + 4 H(+) = [[Fe-S] cluster scaffold protein] + N(6)-[(R)-dihydrolipoyl]-L-lysyl-[protein] + 4 Fe(3+) + 2 hydrogen sulfide + 2 5'-deoxyadenosine + 2 L-methionine + 2 reduced [2Fe-2S]-[ferredoxin] [RHEA:16585]
  Cofactors: [4Fe-4S] cluster
  Location: Cytoplasm
  Evidence for the pathway: by sequence model
